Methylglyoxal detoxification pathway: MG is a toxic metabolite produced in the cell
GLYI and D-LDH play key role in methylglyoxal detoxification and abiotic stress tolerance. Muskan Jain, et al. Sci Rep. 2018;8:5451. PMC5883029, F1

Methylglyoxal detoxification pathway: MG is a toxic metabolite produced in the cell. The detoxification of MG is carried out by various pathways; major one being glyoxalase system that consists of two enzymes, Glyoxalase I and II. Glyoxalase I enzyme converts MG into S-D-lactoyl glutathione which is converted to D-lactate by Glyoxalase II. Glyoxalase III converts MG directly into D-lactate without using any cofactor. Further another enzyme, D-LDH converts this D-lactate into D-pyruvate which goes to TCA cycle. Thus, the toxic MG is diverted to produce energy for the cell.

Possible Homo sapiens genes, matched automatically to the figure's text: DLD
